Pathway figure: Four mechanisms by which oral microbiome induce gut dysbiosis
Paper: The bidirectional effects and mechanisms of the oral and gut microbiomes: a narrative review. Tiantian Huo, et al. Front Immunol. 2026 Feb 23;17(NA). PMC12968179, F2

Caption: Four mechanisms by which oral microbiome induce gut dysbiosis. This figure illustrates the complex interactions between oral microbes and the gut environment leading to gut dysbiosis. The translocation of oral microbes to the gut triggers various effects. 1. New symbiotic systems formation and metabolic shifts. Oral microbes adhere and aggregate on the mucosal surface, forming biofilms that promote anaerobic and acid-tolerant bacteria. This leads to metabolic changes of glucose, fatty acid, sulfide and nitrate, disrupting normal bacterial membrane integrity and promoting proliferation of E. coli and other pathogens. 2. Host immune activation. Oral bacteria affect immune cells, causing a Th17/Treg imbalance and highlighting inflammation pathways involving neutrophils, Th1 cells, macrophages, and B lymphocytes. 3. Intestinal barrier disruption. Oral pathogens degrade mucus and colonize by upregulating TLR4 receptors on gut epithelium, leading to epithelial barrier damage. 4. Systemic inflammation indirectly induced by bacterial components. Oral bacteria release components including EVs, lipopolysaccharides (LPS), fimbriae, and gingipains into the bloodstream and tissue, causing systemic inflammation and tissue damage through immune evasion and disruption of cell junctions
